# pictrelisib
Type: chemical
Organism: Homo sapiens
Identifier: CHEBI:65326

Targets:
1. pictrelisib (chemical) down-regulates PI3K (complex) by chemical inhibition. PMID 21876152
2. pictrelisib (chemical) down-regulates PIK3CA by chemical inhibition. PMID 21876152
3. pictrelisib (chemical) down-regulates the activity of PIK3CA by chemical inhibition. PMID 22037378
4. pictrelisib (chemical) down-regulates PIK3CB by chemical inhibition. PMID 21876152
5. pictrelisib (chemical) down-regulates PIK3CD by chemical inhibition. PMID 21876152
6. pictrelisib (chemical) down-regulates PIK3CG by chemical inhibition. PMID 21876152